A compound

Properties:
* Formula: C40H63N5O3
* Exact mass: 661.4931
* Mol weight: 661.9599

Reactions:
* Diploptene + S-Adenosyl-L-methionine + Reduced acceptor <=> this compound + L-Methionine + Acceptor (R11112)
* this compound + H2O <=> Ribosylhopane + Adenine (R11113)

Classification:
* Lipids > PR  Prenol lipids > PR04 Hopanoids

Name of this compound: Adenosylhopane
KEGG compound C21117

Cross-references:
* PubChem: 312642086
* LIPIDMAPS: LMPR04000012
